EC 3.4.23.44: nodavirus endopeptidase

Other names: Black Beetle virus endopeptidase; Flock House virus endopeptidase
Class: Hydrolases (EC 3.-.-.-) > Acting on peptide bonds (peptidases) (EC 3.4.-.-) > Aspartic endopeptidases (EC 3.4.23.-)
Reaction catalysed:
- Hydrolysis of an asparaginyl bond involved in the maturation of the structural protein of the virus, typically -Asn-|-Ala- or -Asn-|-Phe-
Comments:
- A single aspartic residue is critical for activity, and inhibition by EDTA indicates that a metal ion is also important.
- The enzyme is known from several nodaviruses that are pathogens of insects.
- Belongs to peptidase family A6.

Swiss-Prot proteins (5 in 5 organisms):
- Black beetle virus (BBV): alpha (P04329)
- Boolarra virus (BoV): alpha (P12869)
- Flock house virus (FHV): alpha (P12870)
- Nodamura virus (strain Mag115) (NoV): alpha (P12871)
- Pariacoto virus (PaV): alpha (Q9J7Z0)
